Organism: Homo sapiens

Complexes listed under this subunit:
[this subunit] x2 [PDB; PDB:5fjh, PDB:4xdp, PDB:4xdo, PDB:5kr7, PDB:2xml]

Subunit: KDM4C